MNXR152644: (2E)-3-(3-hydroxyphenyl)prop-2-enoate,NADH:oxygen oxidoreductase (2-hydroxylating)

Reaction: NADH (MNXM10) + (2E)-3-(3-hydroxyphenyl)prop-2-enoate (MNXM1107995) + H(+) (MNXM1) + O2 (MNXM735438) = (2E)-3-(2,3-dihydroxyphenyl)prop-2-enoate (MNXM726801) + NAD(+) (MNXM8) + H2O (WATER)
Mass and charge balanced.
Compounds:
- NADH (MNXM10; chebi:57945), C21H27N7O14P2, charge -2, SMILES NC(=O)C1=CN([C@@H]2O[C@H](COP(=O)([O-])OP(=O)([O-])OC[C@H]3O[C@@H](N4C=NC5=C4N=CN=C5N)[C@H](O)[C@@H]3O)[C@@H](O)[C@H]2O)C=CC1
- (2E)-3-(3-hydroxyphenyl)prop-2-enoate (MNXM1107995; chebi:47928), C9H7O3, charge -1, SMILES O=C([O-])/C=C/C1=CC=CC(O)=C1
- H(+) (MNXM1; mnx:PROTON), H, charge 1, SMILES [H+]
- O2 (MNXM735438; chebi:15379), O2, charge 0, SMILES O=O
- (2E)-3-(2,3-dihydroxyphenyl)prop-2-enoate (MNXM726801; chebi:58642), C9H7O4, charge -1, SMILES O=C([O-])/C=C/C1=C(O)C(O)=CC=C1
- NAD(+) (MNXM8; chebi:57540), C21H26N7O14P2, charge -1, SMILES NC(=O)C1=CC=C[N+]([C@@H]2O[C@H](COP(=O)([O-])OP(=O)([O-])OC[C@H]3O[C@@H](N4C=NC5=C4N=CN=C5N)[C@H](O)[C@@H]3O)[C@@H](O)[C@H]2O)=C1
- H2O (WATER; mnx:WATER), H2O, charge 0, SMILES [H]O[H]
EC numbers: 1.14.13.127 (3-(3-hydroxy-phenyl)propanoic acid hydroxylase)

The same reaction in each source database:
- KEGG R06787 ((2E)-3-(3-hydroxyphenyl)prop-2-enoate,NADH:oxygen oxidoreductase (2-hydroxylating)): trans-3-Hydroxycinnamate + Oxygen + NADH + H+ <=> trans-2,3-Dihydroxycinnamate + H2O + NAD+
- MetaCyc RXN-10040: 3-hydroxycinnamate + dioxygen + NADH + H+ => 2,3-dihydroxy-trans-cinnamate + H2O + NAD+
- Rhea 27846: (2E)-3-(3-hydroxyphenyl)prop-2-enoate + NADH + O2 + H(+) = (2E)-3-(2,3-dihydroxyphenyl)prop-2-enoate + NAD(+) + H2O
- ModelSEED rxn04602 ((2E)-3-(3-hydroxyphenyl)prop-2-enoate,NADH:oxygen oxidoreductase (2-hydroxylating); 3-(3-hydroxyphenyl)propanoate hydroxylase; 3-(3-hydroxyphenyl)propanoate,NADH:oxygen oxidoreductase (2-hydroxylating); R06787; mhpA (gene name)): NADH + O2 + H+ + 3-Coumaric acid = H2O + NAD + 2,3-dihydroxicinnamic acid
